Organism: Homo sapiens
Specific function: Receptor for somatostatin 28 and to a lesser extent for somatostatin-14. The activity of this receptor is mediated by G proteins which inhibit adenylyl cyclase. Increases cell growth inhibition activity of SSTR2 following heterodimerization.
Domains: 7tm_1 (PF00001)

## Pathways
cAMP signaling pathway (map04024); Growth hormone synthesis, secretion and action (map04935); Neuroactive ligand-receptor interaction (map04080)

## Gene Ontology
Biological process: neuropeptide signaling pathway; G protein-coupled receptor signaling pathway, coupled to cyclic nucleotide second messenger; positive regulation of cytokinesis; cellular response to glucocorticoid stimulus; G-protein coupled receptor signaling pathway; regulation of insulin secretion; negative regulation of cell proliferation; glucose homeostasis
Cellular component: plasma membrane; neuron projection; integral to plasma membrane
Molecular function: G protein-coupled receptor activity; neuropeptide binding; peptide binding; somatostatin receptor activity

## References
PMID 15616553, PMID 11157797, PMID 7908405, PMID 8373420, PMID 8078491, PMID 18653781, PMID 21820437

Protein: Somatostatin receptor type 5 (gene SSTR5, UniProt P35346, HMDBP14434); also called SS-5-R, SS5-R, SS5R